Reaction: thiamin diphosphate phosphohydrolase
KEGG reaction R00615

## Equation
Thiamin diphosphate + H2O <=> Thiamin monophosphate + Orthophosphate

## Compounds
  H2O (C00001, H2O)
  Orthophosphate (C00009, H3PO4)
  Thiamin diphosphate (C00068, C12H19N4O7P2S)
  Thiamin monophosphate (C01081, C12H18N4O4PS)

## Substrate-product pairs
  Thiamin diphosphate / Thiamin monophosphate (RC00002)

## Pathways
  Thiamine metabolism (map00730)
  Metabolic pathways (map01100)

## Enzymes
  nucleoside-triphosphate phosphatase (EC 3.6.1.15)
  (EC 3.6.1.-)

## Orthologs
  nucleoside-triphosphatase (NTPCR, K06928): human NTPCR; Arabidopsis AT5G66005
  ribosome biogenesis GTPase / thiamine phosphate phosphatase (rsgA, engC, K06949): Arabidopsis emb1688; E. coli rsgA

## Cross-references
  RHEA: 28001
